Pathway: D-galactonate degradation
Organism: Salmonella paratyphi B (strain ATCC BAA-1250 / SPB7)

Class: Carbohydrate acid metabolism

Sub-pathway: D-glyceraldehyde 3-phosphate and pyruvate from D-galactonate
Step 1 of 3: D-galactonate dehydratase, gene dgoD (SPAB_04765), UniProt A9MWL9, EC 4.2.1.6
  D-galactonate = 2-dehydro-3-deoxy-D-galactonate + H2O [RHEA:18649]
  Cofactors: Mg(2+)
  Evidence for the pathway: by sequence model
